One subsystem of Published model iPP668, a genome-scale metabolic model of an organism that the file does not name: 23 reactions.
The model file names no subsystems; reactions are grouped by the subsystem or pathway that their identifiers have in BiGG, VMH, KEGG or MetaCyc, so a group may be only a fragment of its pathway.

1. Sphingoid base phosphate phosphatase  sphinganine 1 phosphatase   endoplasmic reticulum, EC 3.1.3, 3.1.3.-, 3.1.3.4
   h2o + sph1p → pi + sphgn  (endoplasmic reticulum)

2. Ceramide 1 synthase  24C   endoplasmic reticular
   sphgn + ttccoa → cer1_24 + coa + h  (endoplasmic reticulum)

3. Alkaline ceramidase  ceramide 1   endoplasmic reticulum
   cer1_24 + coa + h → sphgn + ttccoa  (endoplasmic reticulum)

4. Ceramide 1 synthase  26C   endoplasmic reticular
   hexccoa + sphgn → cer1_26 + coa + h  (endoplasmic reticulum)

5. Alkaline ceramidase  ceramide 1   endoplasmic reticulum
   cer1_26 + coa + h → hexccoa + sphgn  (endoplasmic reticulum)

6. Ceramide 2 synthase  26C   endoplasmic reticular
   hexccoa + psphings → cer2_26 + coa + h  (endoplasmic reticulum)

7. Alkaline ceramidase  ceramide 2   endoplasmic reticulum
   cer2_26 + coa + h → hexccoa + psphings  (endoplasmic reticulum)

8. Ceramide 2 synthase  24C   endoplasmic reticular
   psphings + ttccoa → cer2_24 + coa + h  (endoplasmic reticulum)

9. Alkaline ceramidase  ceramide 2   endoplasmic reticulum
   cer2_24 + coa + h → psphings + ttccoa  (endoplasmic reticulum)

10. Sphingoid base phosphate phosphatase  phytosphingosine 1 phosphate   endoplasmic reticulum, EC 3.1.3
   h2o + psph1p → pi + psphings  (endoplasmic reticulum)

11. Serine C palmitoyltransferase, EC 2.3.1.50
   h + pmtcoa + ser-L → 3dsphgn + co2 + coa  (cytoplasm)

12. 3 Dehydrosphinganine reductase, EC 1.1.1.102
   3dsphgn + h + nadph → nadp + sphgn  (cytoplasm)

13. Ceramide 1 synthase  24C
   sphgn + ttccoa → cer1_24 + coa + h  (cytoplasm)

14. Ceramide 1 synthase  26C
   hexccoa + sphgn → cer1_26 + coa + h  (cytoplasm)

15. Phytosphingosine synthesis, EC 1.14.13.169
   h + nadph + o2 + sphgn → h2o + nadp + psphings  (cytoplasm)

16. Ceramide 2 synthase  24C
   psphings + ttccoa → cer2_24 + coa + h  (cytoplasm)

17. Ceramide 3 synthase  24C
   cer2_24 + h + nadph + o2 → cer3_24 + h2o + nadp  (cytoplasm)

18. Ceramide 2 synthase  26C
   hexccoa + psphings → cer2_26 + coa + h  (cytoplasm)

19. Ceramide 3 synthase  26C
   cer2_26 + h + nadph + o2 → cer3_26 + h2o + nadp  (cytoplasm)

20. Sphingolipid long chain base kinase  phytosphingosine, EC 2.7.1.91
   atp + psphings → adp + h + psph1p  (cytoplasm)

21. Phytosphingosine phosphate lyase, EC 4.1.2.27
   psph1p → 2hhxdal + ethamp  (cytoplasm)

22. Sphingolipid long chain base kinase  sphinganine, EC 2.7.1.91
   atp + sphgn → adp + h + sph1p  (cytoplasm)

23. Sphinganine phosphate lyase, EC 4.1.2.27
   sph1p → ethamp + hxdcal  (cytoplasm)

Subsystem: Sphingolipid metabolism